Reaction: 19-oxotestosterone (MNXM3143) + a reduced flavin (MNXM728238) + O2 (MNXM735438) = formate (MNXM39) + an oxidized flavin (MNXM729100) + 17beta-estradiol (MNXM733896) + H2O (WATER)
Not balanced or not checked.
Compounds:
- 19-oxotestosterone (MNXM3143; chebi:75308), C19H26O3, charge 0, SMILES C[C@]12CC[C@H]3[C@@H](CCC4=CC(=O)CC[C@@]43C=O)[C@@H]1CC[C@@H]2O
- a reduced flavin (MNXM728238; chebi:62787), C12H11N4O2*, charge 0, SMILES [*]N1C2=CC(C)=C(C)C=C2NC2=C1NC(=O)NC2=O
- O2 (MNXM735438; chebi:15379), O2, charge 0, SMILES O=O
- formate (MNXM39; chebi:15740), CHO2, charge -1, SMILES [H]C(=O)[O-]
- an oxidized flavin (MNXM729100; chebi:60531), C12H8N4O2*, charge -1, SMILES [*]N1C2=CC(C)=C(C)C=C2N=C2C(=O)[N-]C(=O)N=C21
- 17beta-estradiol (MNXM733896; chebi:16469), C18H24O2, charge 0, SMILES C[C@]12CC[C@@H]3C4=CC=C(O)C=C4CC[C@H]3[C@@H]1CC[C@@H]2O
- H2O (WATER; mnx:WATER), H2O, charge 0, SMILES [H]O[H]

The same reaction in each source database:
- MetaCyc: 19-oxo-testosterone + dioxygen + a reduced [NADPH-hemoprotein reductase] => 17beta-estradiol + H2O + formate + an oxidized [NADPH-hemoprotein reductase] + H+

Names: 19-oxotestosterone 2-betahydroxylation

Source identifiers: MetaCyc RXN66-349
MetaNetX MNXR123729
